EC 5.1.2.2: mandelate racemase (BRENDA) (part 4 of 4)
Reaction: (S)-Mandelate = (R)-mandelate

Protein in Pseudomonas putida A.3.12: A.3.12 [Hegeman 1970b, Sharp 1977]
Natural substrates and products in Pseudomonas putida A.3.12: D-mandelate -> L-mandelate (inducible enzyme) [Hegeman 1970b]
Substrates and products in Pseudomonas putida A.3.12: 4-bromo-D-mandelate -> 4-bromo-L-mandelate [Hegeman 1970b]; 4-chloro-D-mandelate -> 4-chloro-L-mandelate [Hegeman 1970b, Sharp 1977]; 4-hydroxy-D-mandelate -> 4-hydroxy-L-mandelate [Hegeman 1970b]; D-mandelate -> L-mandelate [Hegeman 1970b, Sharp 1977]

Protein in Pseudomonas aeruginosa: R9RJF1 (strain isolated from soil, gene mdlA) [Li 2013]
Variants in Pseudomonas aeruginosa: mandelate racemase and mandelate dehydrogenase are coexpressed in Escherichia coli for the synthesis of benzoylformate by converting racemic mandelate [Li 2013]
Cloning in Pseudomonas aeruginosa: gene mdlA, coexpression of mandelate racemase and mandelate dehydrogenase in Escherichia coli strain BL21(DE3), subcloning in Escherichia coli strain TG1 [Li 2013]
Application in Pseudomonas aeruginosa: synthesis (mandelate racemase and mandelate dehydrogenase, coexpressed in Escherichia coli, are useful for the synthesis of benzoylformate by converting racemic mandelate) [Li 2013]

Protein in Pseudomonas putida ATCC 12633: mdlA (P11444) (i.e. Arthrobacter siderocapsulatus) [Yang 2017]
Substrates and products in Pseudomonas putida ATCC 12633: (R)-2-chloromandelate <=> (S)-2-chloromandelate [Yang 2017]; (S)-2-chloromandelate <=> (R)-2-chloromandelate (binding structure) [Yang 2017]; enzyme activity detection in the high-throughput screening method of enzymes involving the racemization of (S)-2-chloromandelate, method evaluation, overview [Yang 2017]

Protein in Pseudomonas putida ATCC 12336: ATCC12336 [Strauss 2000]

Protein in Pseudomonas aeruginosa NUST: R9RJF1 (strain isolated from soil, gene mdlA) [Li 2013]

References:
[Hegeman 1970b] Hegeman, G.D.; Rosenberg, E.Y.; Kenyon, G.L. Mandelic acid racemase from Pseudomonas putida. Purification and properties of the enzyme (1970), Biochemistry, 9, 4029-4036.
[Sharp 1977] Sharp, T.R.; Hegeman, G.D.; Kenyon, G.L. Mandelate racemase from Pseudomonas putida. Absence of detectable intermolecular proton transfer accompanying racemization (1977), Biochemistry, 16, 1123-1128.
[Strauss 2000] Strauss, U.T.; Kandelbauer, A.; Faber, K. Stabilization and activity-enhancement of mandelate racemase from Pseudomonas putida ATCC 12336 by immobilization (2000), Biotechnol. Lett., 22, 515-520.
[Li 2013] Li, D.; Zeng, Z.; Yang, J.; Wang, P.; Jiang, L.; Feng, J.; Yang, C. Mandelate racemase and mandelate dehydrogenase coexpressed recombinant Escherichia coli in the synthesis of benzoylformate (2013), Biosci. Biotechnol. Biochem., 77, 1236-1239.
[Yang 2017] Yang, C.; Ye, L.; Gu, J.; Yang, X.; Li, A.; Yu, H. Directed evolution of mandelate racemase by a novel high-throughput screening method (2017), Appl. Microbiol. Biotechnol., 101, 1063-1072 .